Organism: Homo sapiens
Category: Drug Action

Summary:
Clofarabine is a purine (adenosine) antimetabolite, it is a drug used as an antineoplastic in the treatment of pediatric patients with relapsed or refractory acute lymphocytic leukemia. This molecule differs from the other purine analogs by chlorine in the purine ring and fluorine in the ribose moiety. This drug enters the cell and is metabolized to the active 5'-monophosphate metabolite by the enzyme deoxycytidine kinase. It is also metabolized in the 5'-triphosphate metabolite by mono- and di-phospho kinase. The tri-phosphate metabolite inhibits DNA synthesis through an inhibitory action on ribonucleotide reductase, and by terminating DNA elongation and inhibiting repair through competitive inhibition of DNA polymerases. Those inhibitions lead to the depletion of the intracellular deoxynucleotide triphosphate pool thereby intensifying the effectiveness of DNA synthesis inhibition. Clofarabine 5'-triphosphate also disrupts the integrity of the mitochondrial membrane, leading to the release of the pro-apoptotic mitochondrial proteins, cytochrome C, and apoptosis-inducing factor. All of the cited inhibitions and activities of this drug lead to cell death (apoptosis). This drug is administered as an intravenous injection.

Proteins:
Ribonucleoside-diphosphate reductase subunit M2 (RRM2, P31350); Ribonucleoside-diphosphate reductase subunit M2 B (RRM2B, Q7LG56); Equilibrative nucleoside transporter 1 (SLC29A1, Q99808); Sodium/nucleoside cotransporter 2 (SLC28A2, O43868); Equilibrative nucleoside transporter 2 (SLC29A2, Q14542); Deoxycytidine kinase (DCK, P27707); Nucleoside diphosphate kinase 3 (NME3, Q13232); Adenylate kinase

Genes in the diagram:
AK9

Compounds and other labels in the diagram:
Adenosine diphosphate; Adenosine triphosphate; an oxidized thioredoxin; Apoptosis; Clofarabine; diphosphate; Inhibition; reduced thioredoxin; Sodium; Triphosphate; Water

References:
PMID 29126136, PMID 20631817, PMID 18728851, PMID 19463072, PMID 19576186

Pathway: Clofarabine Action Pathway (PW128094)